Reaction: PMF (MNXM01) [side 1] + ARSENOBETAINE (MNXM1092580) [side 1] = PMF (MNXM01) [side 2] + ARSENOBETAINE (MNXM1092580) [side 2]
Mass and charge balanced. Transport between compartments.
Compounds:
- PMF (MNXM01; mnx:PMF), H, charge 1, SMILES [H+]
- ARSENOBETAINE (MNXM1092580; biggM:arsbet)

The same reaction in each source database:
- BiGG: H+ [cytosol] + ARSENOBETAINE [cytosol] = H+ [extracellular] + ARSENOBETAINE [extracellular]

Names: Arsenobetaine transport in via proton symport

Source identifiers: BiGG ARStr
MetaNetX MNXR154759
